Reaction: 6-phospho-beta-D-glucosyl-(1->4)-beta-D-glucose (MNXM1107797) [side 1] + an [HPr]-L-histidine (MNXM162244) [side 1] = an [HPr protein]-Npi-phospho-L-histidine (MNXM162243) [side 1] + 2 H(+) (MNXM1) [side 1] + beta-cellobiose (MNXM726890) [side 2]
Mass and charge balanced. Transport between compartments.

The same reaction in each source database:
- MetaCyc: an [HPr protein]-Npi-phospho-L-histidine [inside] + beta-D-cellobiose [outside] => beta-D-cellobiose 6'-phosphate [inside] + an [HPr]-L-histidine [inside]

Names: protein-N(pi)-phosphohistidine--D-cellobiose phosphotransferase
EC numbers: 2.7.1.205 (protein-N(pi)-phosphohistidine--D-cellobiose phosphotransferase)
Source identifiers: MetaCyc RXN-15161
MetaNetX MNXR119181
